MNXR133962: reaction in the MetaNetX namespace

Reaction: N-Succinyl-D-leucine (MNXM164968) = N-Succinyl-L-leucine (MNXM164979)
Not balanced or not checked.
Compounds:
- N-Succinyl-D-leucine (MNXM164968; sabiorkM:24603)
- N-Succinyl-L-leucine (MNXM164979; sabiorkM:24646), C10H15NO4, charge 0, SMILES CC(C)C[C@@H](C(=O)O)N1C(=O)CCC1=O
EC numbers: 5.1.1

The same reaction in each source database:
- SABIO-RK 9747: N-Succinyl-L-leucine = N-Succinyl-D-leucine
